SynGO synapse annotation of Clta
Organism: Rattus norvegicus
Type: Gene Ontology causal activity model
Rationale: The authors purify synaptic fractions (synaptosomes) from rat brain. They then isolate clathrin-coated vesicles (CCVs) from the synaptic fractions. They demonstrate that the vast majority of CCVs purified in this way are from the presysnapse and contain synaptic vesicles as their major cargo. Western blot reveals the enrichment of clathrin light chain A in these fractions (upper band in figure 5).. Experimental description: In the abstract, "...purified nerve terminals obtained from rat brain..."
Gene products: Clta

Annotated activities:
1. activity of Clta [PMID 1325974]
   occurs in: presynaptic endocytic zone membrane (part of brain) [PMID 1325974]